Regulon: PtsR regulon
Species: Bifidobacterium gallicum DSM 20093
Database: RegPrecise 3
Biological process: Carbohydrate metabolism
Regulator family: LacI
Regulator locus tag: BIFGAL_00153
Regulog: PtsR - Bifidobacteriaceae
Regulator type: Transcription factor
Size: 2 genes in 2 operons
Method: comparative genomics reconstruction; positions are relative to the first gene's start codon

Regulated operons:
Operon hpr
  Site: AGCGGTAATCGTTTTCTAGG at -234 (score 5.4)
  hpr (BIFGAL_00155): Phosphotransferase system, phosphocarrier HPr protein
Operon ptsI
  Site: CCTAGAAAACGATTACCGCT at -255 (score 5.4)
  ptsI (BIFGAL_00157): PTS system, enzyme I
